EC 2.3.1.217: curcumin synthase (BRENDA)
Reaction: Feruloyl-CoA + feruloylacetyl-CoA + H2O = 2 CoA + curcumin + CO2
Class: Transferases > Acyltransferases > Transferring groups other than aminoacyl groups
Synonyms: curcumin synthase, curcumin synthase 1, CURS, CURS1, CURS2, CURS3
KEGG pathways: Biosynthesis of secondary metabolites; Stilbenoid, diarylheptanoid and gingerol biosynthesis

Katsuyama, Y.; Kita, T.; Horinouchi, S. Identification and characterization of multiple curcumin synthases from the herb Curcuma longa (2009), FEBS Lett., 583, 2799-2803.
Organisms: Curcuma longa
Protein: CURS1 (C0SVZ6), CURS2 (C6L7V8), CURS3 (C6L7V9) (CURS1 (C0SVZ6): CURS1; CURS2 (C6L7V8): CURS2; CURS3 (C6L7V9): CURS3)
Natural substrates and products: (4-coumaroyl)acetyl-CoA + feruloyl-CoA + H2O -> demethoxycurcumin + CO2 + 2 CoA (preferred activity of CURS1, CURS2, and CURS3); feruloyl-CoA + feruloylacetyl-CoA + H2O -> 2 CoA + curcumin + CO2 (preferred activity of CURS1, CURS2, and CURS3)
Substrates and products: substrate specificity, overview. CURS2 prefers feruloyl-CoA as a starter substrate, while CURS3 is equally active with both feruloyl-CoA and 4-coumaroyl-CoA, cf. EC 2.3.1.219. Thus, CURS2 synthesizes curcumin or demethoxycurcumin and CURS3 synthesizes curcumin, bisdemethoxycurcumin and demethoxycurcumin; substrate specificity, overview. CURS2 prefers feruloyl-CoA as a starter substrate, while CURS3 is equally active with both feruloyl-CoA and 4-coumaroyl-CoA. Thus, CURS2 synthesizes curcumin or demethoxycurcumin and CURS3 synthesizes curcumin, bisdemethoxycurcumin and demethoxycurcumin
KM: 0.0022 mM for feruloyl-CoA (pH 7.5, 37°C, CURS3); 0.0043 mM for feruloyl-CoA (pH 7.5, 37°C, CURS2); 0.018 mM for feruloyl-CoA (pH 7.5, 37°C, CURS1)
kcat: 0.0032 s-1 for feruloyl-CoA (pH 7.5, 37°C, CURS3); 0.0068 s-1 for feruloyl-CoA (pH 7.5, 37°C, CURS2); 0.0183 s-1 for feruloyl-CoA (pH 7.5, 37°C, CURS1)
kcat/KM: 1.001 mM-1 s-1 for feruloyl-CoA (pH 7.5, 37°C, CURS1); 1.622 mM-1 s-1 for feruloyl-CoA (pH 7.5, 37°C, CURS2); 2.017 mM-1 s-1 for feruloyl-CoA (pH 7.5, 37°C, CURS3)
Function: evolution (the enzyme belongs to the Type III polyketide synthase family. A Cys-His-Asn catalytic triad is conserved in all known type III PKSs); evolution (the enzyme belongs to the type III polyketide synthase family. A Cys-His-Asn catalytic triad is conserved in all known type III polyketide synthases)
Source tissue: leaf; rhizome
pH optimum: 7.5 (assay at)
Temperature optimum: 37 °C (assay at)
Cloning: CURS1, DNA and amino acid sequence determination and analysis, expression analysis by quantitative real time PCR; CURS2, DNA and amino acid sequence determination and analysis, expression analysis by quantitative real time PCR; CURS3, DNA and amino acid sequence determination and analysis, expression analysis by quantitative real time PCR
Names used: CURS1; CURS2; CURS3

Katsuyama, Y.; Kita, T.; Funa, N.; Horinouchi, S. Curcuminoid biosynthesis by two type III polyketide synthases in the herb Curcuma longa (2009), J. Biol. Chem., 284, 11160-11170.
Organisms: Curcuma longa
Natural substrates and products: feruloyl-CoA + feruloylacetyl-CoA + H2O -> 2 CoA + curcumin + CO2
Substrates and products: cinnamoyl-CoA + cinnamoyl-diketide-N-acetylcysteamine + H2O -> CoA + dicinnamoylmethane + N-acetylcysteamine (low activity); feruloyl-CoA + cinnamoyl-diketide-N-acetylcysteamine + H2O -> CoA + cinnamoylferuloylmethane + N-acetylcysteamine + CO2; feruloyl-CoA + feruloylacetyl-CoA + H2O -> 2 CoA + curcumin + CO2 (feruloyl-CoA is the preferred starter substrate; product: product identification by LC-ESI MS/MS); the enzyme can also convert diketide-CoA esters into 2-oxoacids and CoA, which are then converted into curcuminoids. For activity assays, cinnamoyl-CoA, 4-coumaroyl-CoA, or feruloyl-CoA are used as starter substrates and malonyl-CoA or cinnamoyl-diketide-N-acetylcysteamine as extender substrates, cf. EC 2.3.1.218 and EC 2.31.219
KM: kinetic analysis of CURS, overview; 0.018 mM for feruloyl-CoA (pH 8.0, 37°C, with cinnamoyl-diketide-N-acetylcysteaminyl-CoA)
kcat: 0.0183 s-1 for feruloyl-CoA (pH 8.0, 37°C, with cinnamoyl-diketide-N-acetylcysteaminyl-CoA)
Function: evolution (the enzyme belongs to the Type III polyketide synthase family); metabolism (the enzyme catalyzes a step in the curcuminoid biosynthesis, pathway overview); CURS can collaborate with curcumin synthase, DCS, EC 2.3.1.218, which provides the substrate feruloylacetyl-CoA from condensation of feruloyl-CoA and malonyl-CoA, overview
Source tissue: leaf; rhizome
pH optimum: 8 (assay at)
Temperature optimum: 37 °C (assay at)
Cloning: DNA and amino acid sequence determination and analysis, expression analysis by quantitative real-time PCR, recombinant expression as N-terminally His-tagged enzyme in Escherichia coli strain BL21(DE3)
Names used: curcumin synthase; CURS; CURS1; CURS2; CURS3

Katsuyama, Y.; Miyazono, K.; Tanokura, M.; Ohnishi, Y.; Horinouchi, S. Structural and biochemical elucidation of mechanism for decarboxylative condensation of beta-keto acid by curcumin synthase (2011), J. Biol. Chem., 286, 6659-6668.
Organisms: Curcuma longa
Protein: CURS1 (C0SVZ6)
Natural substrates and products: feruloyl-CoA + cinnamoyl-diketide-N-acetylcysteamine + H2O -> CoA + cinnamoylferuloylmethane + N-acetylcysteamine + CO2; feruloyl-CoA + feruloylacetyl-CoA + H2O -> 2 CoA + curcumin + CO2; CURS1 catalyzes the hydrolysis of diketide-CoA to yield a 2-oxoacid (ii) and decarboxylative condensation of the 2-oxoacid with feruloyl-CoA to yield curcumin
Substrates and products: feruloyl-CoA + 3-oxo-5-phenyl-4-pentenoic acid + H2O -> CoA + cinnamoylferuloylmethane + CO2; feruloyl-CoA + cinnamoyl-diketide-N-acetylcysteamine + H2O -> CoA + cinnamoylferuloylmethane + N-acetylcysteamine + CO2 (via 3-oxo-5-phenyl-4-pentenoic acid); feruloyl-CoA + feruloylacetyl-CoA + H2O -> 2 CoA + curcumin + CO2 (two-step reaction of hydrolysis and decarboxylative condensation)
KM: 0.0012 mM for 3-oxo-5-phenyl-4-pentenoic acid (pH 7.5, 37°C, recombinant mutant H303Q); 0.0017 mM for cinnamoyl-diketide-N-acetylcysteamine (pH 7.5, 37°C, recombinant wild-type enzyme); 0.003 mM for cinnamoyl-diketide-N-acetylcysteamine (pH 7.5, 37°C, recombinant mutant H303Q); 0.0059 mM for 3-oxo-5-phenyl-4-pentenoic acid (pH 7.5, 37°C, recombinant wild-type enzyme); 0.113 mM for cinnamoyl-diketide-N-acetylcysteamine (pH 7.5, 37°C, recombinant mutant G211F); 0.138 mM for 3-oxo-5-phenyl-4-pentenoic acid (pH 7.5, 37°C, recombinant mutant G211F)
kcat: 0.00007 s-1 for cinnamoyl-diketide-N-acetylcysteamine (pH 7.5, 37°C, recombinant mutant H303Q); 0.0015 s-1 for cinnamoyl-diketide-N-acetylcysteamine (pH 7.5, 37°C, recombinant mutant G211F); 0.0017 s-1 for 3-oxo-5-phenyl-4-pentenoic acid (pH 7.5, 37°C, recombinant mutant H303Q); 0.0043 s-1 for cinnamoyl-diketide-N-acetylcysteamine (pH 7.5, 37°C, recombinant wild-type enzyme); 0.0083 s-1 for 3-oxo-5-phenyl-4-pentenoic acid (pH 7.5, 37°C, recombinant mutant G211F); 0.125 s-1 for 3-oxo-5-phenyl-4-pentenoic acid (pH 7.5, 37°C, recombinant wild-type enzyme)
kcat/KM: 0.013 mM-1 s-1 for cinnamoyl-diketide-N-acetylcysteamine (pH 7.5, 37°C, recombinant mutant G211F); 0.024 mM-1 s-1 for cinnamoyl-diketide-N-acetylcysteamine (pH 7.5, 37°C, recombinant mutant H303Q); 0.112 mM-1 s-1 for 3-oxo-5-phenyl-4-pentenoic acid (pH 7.5, 37°C, recombinant mutant G211F); 1.605 mM-1 s-1 for 3-oxo-5-phenyl-4-pentenoic acid (pH 7.5, 37°C, recombinant mutant H303Q); 2.915 mM-1 s-1 for cinnamoyl-diketide-N-acetylcysteamine (pH 7.5, 37°C, recombinant wild-type enzyme); 20.54 mM-1 s-1 for 3-oxo-5-phenyl-4-pentenoic acid (pH 7.5, 37°C, recombinant wild-type enzyme)
Function: evolution (the enzyme belongs to the Type III polyketide synthase family); metabolism (the enzyme catalyzes a step in the curcuminoid biosynthesis, pathway overview); active site residue His303 is important for 2-oxoacid condensation, involvement of the hydrophobic cavity around Phe265 in 2-oxoacid condensation, wild-type and mutant ligand binding structures and structure-function relationship, modeling, overview
Variants: G211F (site-directed mutagenesis, the mutant shows highly reduced 2-oxoacid condensation activity compared to the wild-type enzyme); H303A (site-directed mutagenesis, active site residue mutant, the mutant shows reduced 2-oxoacid condensation activity compared to the wild-type enzyme); H303Q (site-directed mutagenesis, active site residue mutant, the mutant shows reduced 2-oxoacid condensation activity compared to the wild-type enzyme)
pH optimum: 7.5-8 (assay at)
Temperature optimum: 37 °C (assay at)
Crystal structure: purified recombinant His4-tagged CURS1, sitting drop vapor diffusion method, mixing of 10 mg/ml protein in 10 mM Tris-HCl, pH 8.0, 10% glycerol, and 1 mM tris(2-carboxyethyl)phosphine with reservoir solution containing 0.3 M sodium malonate, pH 7.0, and 25% PEG3350, X-ray diffraction structure determination and analysis at 2.32 A resolution, modeling
Cloning: expression of His4-tagged CURS1 in Escherichia coli strain BL21(DE3)
Purification: recombinant His4-tagged CURS1 from Escherichia coli strain BL21(DE3) by nickel affinity and anion exchange chromatography, followed by ultrafiltration
Names used: curcumin synthase 1; CURS1

Rodrigues, J.L.; Araujo, R.G.; Prather, K.L.; Kluskens, L.D.; Rodrigues, L.R. Production of curcuminoids from tyrosine by a metabolically engineered Escherichia coli using caffeic acid as an intermediate (2015), Biotechnol. J., 10, 599-609.
Organisms: Curcuma longa
Protein: CURS1 (C0SVZ6)
Cloning: expression in Escherichia coli
Application: synthesis production of curcuminoids using an engineered artificial pathway in Escherichia coli. Expression of Arabidopsis thaliana 4-coumaroyl-CoA ligase and Curcuma longa diketide-CoA synthase (DCS) and curcumin synthase (CURS1) leads to synthesis of 70 mg/l of curcumin from ferulic acid. Bisdemethoxycurcumin and demethoxycurcumin are produced, but in lower concentrations, by feeding 4-coumaric acid or a mixture of 4-coumaric acid and ferulic acid, respectively. To produce caffeic acid, tyrosine ammonia lyase from Rhodotorula glutinis and 4-coumarate 3-hydroxylase from Saccharothrix espanaensis are used. Caffeoyl-CoA 3-O-methyltransferase from Medicago sativa converts caffeoyl-CoA to feruloyl-CoA. Using caffeic acid, 4-coumaric acid or tyrosine as a substrate, 3.9, 0.3, and 0.2 mg/l of curcumin are produced, respectively Curcuma longa
Names used: CURS1

Kita, T.; Komatsu, K.; Zhu, S.; Iida, O.; Sugimura, K.; Kawahara, N.; Taguchi, H.; Masamura, N.; Cai, S.Q. Development of intron length polymorphism markers in genes encoding diketide-CoA synthase and curcumin synthase for discriminating Curcuma species (2016), Food Chem., 194, 1329-1336.
Organisms: Curcuma
Application: analysis method for discriminating Curcuma species by intron length polymorphism markers in genes encoding diketide-CoA synthase and curcumin synthase. By applying this method, and constructing a dendrogram based on these markers, seven Curcuma species are clearly distinguishable and Curcuma longa specimens are geographically distinguishable Curcuma

Li, D.; Ono, N.; Sato, T.; Sugiura, T.; Altaf-Ul-Amin, M.; Ohta, D.; Suzuki, H.; Arita, M.; Tanaka, K.; Ma, Z.; Kanaya, S. Targeted integration of RNA-Seq and metabolite data to elucidate curcuminoid biosynthesis in four Curcuma species (2015), Plant Cell Physiol., 56, 843-851.
Organisms: Curcuma longa
Application: analysis method to detect expression differences between species in detail, based on RNA sequencing analysis. The difference in the contents of curcuminoids among the species can be explained by the changes in the expression of genes encoding diketide-CoA synthase, and curcumin synthase at the branching point of the curcuminoid biosynthesis pathway

Zhang, L.; Gao, B.; Wang, X.; Zhang, Z.; Liu, X.; Wang, J.; Mo, T.; Liu, Y.; Shi, S.; Tu, P. Identification of a new curcumin synthase from ginger and construction of a curcuminoid-producing unnatural fusion protein diketide-CoA synthase - curcumin synthase (2016), RSC Adv., 6, 12519-12524.
Organisms: Zingiber officinale
Substrates and products: (4-coumaroyl)acetyl-CoA + 3-(4-hydroxyphenyl)propionyl-CoA + H2O -> 2 CoA + tetrahydrobisdemethoxycurcumin + CO2; feruloyl-CoA + feruloylacetyl-CoA + H2O -> 2 CoA + curcumin + CO2
Application: synthesis (construction of a fusion protein diketide-CoA synthase::curcumin synthase. Comparing to CURS, the fusion protein shows similar substrate specificities and catalytic potentials to catalyze the formation of various curcuminoids, with increased yields of curcuminoids)

Rodrigues, J.; Couto, M.; Ara๚jo, R.; Prather, K.; Kluskens, L.; Rodrigues, L. Hydroxycinnamic acids and curcumin production in engineered Escherichia coli using heat shock promoters (2017), Biochem. Eng. J., 125, 41-49 .
Organisms: Curcuma longa
Protein: CURS1 (C0SVZ6)
Application: synthesis (biosynthetic pathway of p-coumaric acid, caffeic acid and curcumin in Escherichia coli can be triggered by using heat shock promoters, suggesting its potential for the development of new industrial bioprocesses or even new bacterial therapies. p-Coumaric acid is successfully produced from tyrosine and caffeic acid produced either from tyrosine or p-coumaric acid using tyrosine ammonia lyase (TAL) from Rhodotorula glutinis, 4-coumarate 3-hydroxylase (C3H) from Saccharothrix espanaensis or cytochrome P450 CYP199A2 from Rhodopseudomonas palustris. The highest p-coumaric acid production obtained is 2.5 mM. Caffeic acid production reaches 0.370 mM. 0.017 mM cumin is produced using 4-coumarate-CoA ligase (4CL1) from Arabidopsis thaliana, diketide-CoA synthase (DCS) and curcumin synthase 1 (CURS1) from Curcuma longa)
Names used: curcumin synthase 1; CURS1

Rodrigues, J.L.; Gomes, D.; Rodrigues, L.R. A combinatorial approach to optimize the production of curcuminoids from tyrosine in Escherichia coli (2020), Front. Bioeng. Biotechnol., 8, 59 .
Organisms: Curcuma longa
Protein: CURS1 (C0SVZ6)
Application: synthesis (design, construction and optimization of a heterologous pathway to produce curcuminoids in Escherichia coli. This pathway involves six enzymes, tyrosine ammonia lyase (TAL), 4-coumarate 3-hydroxylase (C3H), caffeic acid O-methyltransferase (COMT), 4-coumarate-CoA ligase (4CL), diketide-CoA synthase (DCS), and curcumin synthase (CURS1). Curcumin production is enhanced and reachs 43.2 mM, corresponding to an improvement of 160% comparing to mono-culture system)
Names used: curcumin synthase 1; CURS1

Kim, E.J.; Cha, M.N.; Kim, B.G.; Ahn, J.H. Production of curcuminoids in engineered Escherichia coli (2017), J. Microbiol. Biotechnol., 27, 975-982 .
Organisms: Oryza sativa Japonica Group
Protein: Os07g0271500 (Q8LIL0)
Cloning: PAL (phenylalanine ammonia lyase) or TAL (tyrosine ammonia lyase), along with Os4CL (p-coumaroyl-CoA ligase) and CUS (curcumin synthase) genes, are introduced into Escherichia coli
Application: synthesis (production of curcuminoids in engineered Escherichia coli. Two curcuminoids (dicinnamoylmethane and bisdemethoxycurcumin) are synthesized from glucose in Escherichia coli. PAL (phenylalanine ammonia lyase) or TAL (tyrosine ammonia lyase), along with Os4CL (p-coumaroyl-CoA ligase) and CUS (curcumin synthase) genes, are introduced into Escherichia coli, and each strain produces dicinnamoylmethane or bisdemethoxycurcumin, respectively. In order to increase the production of curcuminoids in Escherichia coli, the shikimic acid biosynthesis pathway, which increases the substrates for curcuminoid biosynthesis, is engineered. Using the engineered strains, the production of bisdemethoxycurcumin increases from 0.32 to 4.63 mg/l, and that of dicinnamoylmethane from 1.24 to 6.95 mg/l)
Names used: OsCUS

Oyarce, P.; De Meester, B.; Fonseca, F.; de Vries, L.; Goeminne, G.; Pallidis, A.; De Rycke, R.; Tsuji, Y.; Li, Y.; Van den Bosch, S.; Sels, B.; Ralph, J.; Vanholme, R.; Boerjan, W. Introducing curcumin biosynthesis in Arabidopsis enhances lignocellulosic biomass processing (2019), Nat. Plants, 5, 225-237 .
Organisms: Curcuma longa
Protein: CURS2 (C6L7V8)
Application: biofuel production (incorporation of curcumin and phenylpentanoids into lignin has a positive effect on saccharification yield after alkaline pretreatment. To design a lignin that is easier to degrade under alkaline conditions, curcumin (diferuloylmethane) is produced in the model plant Arabidopsis thaliana via simultaneous expression of the turmeric genes diketide-CoA synthase (DCS) and curcumin synthase 2 (CURS2). The transgenic plants produce a plethora of curcumin- and phenylpentanoid-derived compounds with no negative impact on growth. Catalytic hydrogenolysis gives evidence that both curcumin and phenylpentanoids are incorporated into the lignifying cell wall, thereby significantly increasing saccharification efficiency after alkaline pretreatment of the transgenic lines by 14-24% as compared with the wild type)
Names used: curcumin synthase 2; CURS2

Zhang, L.; Gao, B.; Wang, X.; Zhang, Z.; Liu, X.; Wang, J.; Mo, T.; Liu, Y.; Shi, S.; Tu, P. Identification of a new curcumin synthase from ginger and construction of a curcuminoid-producing unnatural fusion protein diketide-CoA synthase curcumin synthase (2016), RSC Adv., 6, 12519-12524 .
Organisms: Zingiber officinale
Protein: A5GZV8
Substrates and products: feruloyl-CoA + feruloylacetyl-CoA + H2O -> 2 CoA + curcumin + CO2; when diketide-CoA synthase (DCS) and curcumin synthase (ZoCURS) are co-incubated in the presence of 3-(4-hydroxyphenyl)propionyl-CoA and malonyl-CoA, tetrahydrobisdemethoxycurcumin and 4-hydroxybenzylacetone are produced
Variants: a curcuminoid producing unnatural fusion protein diketide-CoA synthase:curcumin synthase is constructed
Molecular weight: 43240 Da (SDS-PAGE); 85470 Da (diketide-CoA synthase:CURS His-tagged at their N terminus are produced in Escherichia coli BL21 (DE3), SDS-PAGE)
Cloning: diketide-CoA synthase, curcumin synthase, and the unnatural fusion protein diketide-CoA synthase:CURS His-tagged at their N terminus are produced in Escherichia coli BL21 (DE3)
Purification: diketide-CoA synthase, curcumin synthase, and the unnatural fusion protein diketide-CoA synthase:curcumin synthase His-tagged at their N terminus are produced in Escherichia coli BL21 (DE3)
Application: synthesis (a curcuminoid producing unnatural fusion protein diketide-CoA synthase:curcumin synthase is constructed. The fusion protein may contribute to further understand the biosynthesis of curcuminoids in ginger but also be advantage to further manipulate the biosynthesis of curcuminoid analogs, particularly including tetrahydrobisdemethoxycurcumin (THBDC) and various dihydrocurcuminoid derivatives in microorganisms)
Names used: ZoCURS